# DNA replication licensing factor MCM2 (gene MCM2, UniProt P49736, HMDBP11816, locus 3q21); also called Minichromosome maintenance protein 2 homolog, Nuclear protein BM28

Organism: Homo sapiens
EC: 3.6.4.12
Specific function: Acts as component of the MCM2-7 complex (MCM complex) which is the putative replicative helicase essential for 'once per cell cycle' DNA replication initiation and elongation in eukaryotic cells. The active ATPase sites in the MCM2-7 ring are formed through the interaction surfaces of two neighboring subunits such that a critical structure of a conserved arginine finger motif is provided in trans relative to the ATP-binding site of the Walker A box of the adjacent subunit. The six ATPase active sites, however, are likely to contribute differentially to the complex helicase activity. Required for the entry in S phase and for cell division.
Domains: MCM2_N (PF12619)

## Pathways
Cell cycle (map04110); DNA replication (map03030)

## Associated metabolites
Adenosine triphosphate; Water; ADP; Phosphate

## Gene Ontology
Biological process: S phase of mitotic cell cycle; DNA unwinding involved in replication; nucleosome assembly; cell cycle checkpoint; M/G1 transition of mitotic cell cycle; DNA replication initiation; DNA strand elongation involved in DNA replication; G1/S transition of mitotic cell cycle
Cellular component: chromatin; nucleoplasm; MCM complex; nuclear origin of replication recognition complex
Molecular function: metal ion binding; helicase activity; DNA binding; DNA replication origin binding; ATP binding